Reactions and enzymes of one metabolic pathway
- enoyl-CoA hydratase 2 (EC 4.2.1.119) [Homo sapiens HSD17B4; Mus musculus Hsd17b4; Saccharomyces cerevisiae S288C FOX2; Arabidopsis thaliana ECH2]; very-long-chain (3R)-3-hydroxyacyl-CoA dehydratase (EC 4.2.1.134) [Homo sapiens HACD1, HACD2, HACD3, HACD4; Mus musculus Hacd1, Hacd2, Hacd3, Hacd4; Saccharomyces cerevisiae S288C PHS1; Arabidopsis thaliana PAS2]; enoyl-CoA hydratase (EC 4.2.1.17) [Homo sapiens HADHA, ECHS1, EHHADH; Mus musculus Hadha, Echs1, Ehhadh; Escherichia coli K-12 fadB, fadJ, paaF; Arabidopsis thaliana AIM1, ECHIA, At4g16800, MFP2; Bacillus subtilis subsp. subtilis str. 168 fadB]; medium-chain-enoyl-CoA hydratase (EC 4.2.1.74); no enzyme assigned: (3S)-3-hydroxyacyl-CoA = trans-2(or 3)-enoyl-CoA + H2O
   note: natural substrates, generic
   ids: KEGG R02685; MetaCyc ENOYL-COA-HYDRAT-RXN,RXN-19190,RXN-7699; BRENDA BR3387,BR48986,BS406348,BS419277
- DELTA3-DELTA2-enoyl-CoA isomerase (EC 5.3.3.8) [Homo sapiens ECHS1, EHHADH, ECI1, ECI2; Mus musculus Echs1, Ehhadh, Eci1, Eci2, Eci3; Saccharomyces cerevisiae S288C ECI1; Escherichia coli K-12 fadB; Arabidopsis thaliana AIM1, ECI1, ECI2, ECI3, MFP2]: a (3E)-alk-3-enoyl-CoA = a (2E)-alk-2-enoyl-CoA
   note: natural substrates
   ids: MetaCyc RXN-7836; BRENDA BR52333
- 2,4-dienoyl-CoA reductase [(3E)-enoyl-CoA-producing] (EC 1.3.1.124) [Homo sapiens DECR2, DECR1; Mus musculus Decr2, Decr1; Saccharomyces cerevisiae S288C SPS19; Arabidopsis thaliana At3g12800]: (3E)-3-Enoyl-CoA + NADP+ <=> (2E,4Z)-2,4-Dienoyl-CoA + NADPH + H+
   note: natural substrates
   ids: MetaCyc RXN-7835; BRENDA BR53062
- 3-hydroxybutyryl-CoA epimerase (EC 5.1.2.3) [Escherichia coli K-12 fadB, fadJ; Arabidopsis thaliana AIM1, MFP2]: 2,3,4-saturated (3R)-3-hydroxyacyl-CoA = 2,3,4-saturated (3S)-3-hydroxyacyl-CoA
   note: natural substrates, generic
   ids: MetaCyc OHBUTYRYL-COA-EPIM-RXN
Gene names in square brackets are Swiss-Prot proteins with that EC number.

Pathway: fatty acid beta-oxidation IV (unsaturated, even number) (MetaCyc pathway; reactions matched in BKMS-react)